III3Fuc-nLc6Cer
KEGG glycan G00076
Also called: (Gal)3 (Glc)1 (GlcNAc)2 (LFuc)1 (Cer)1

[Properties]
- Mass: 1201.1 (Cer)
- Composition: (Gal)3 (Glc)1 (GlcNAc)2 (LFuc)1 (Cer)1

[Reactions]
- GDP-L-fucose + nLc6Cer <=> GDP + III3Fuc-nLc6Cer (R06230, EC 2.4.1.152, 2.4.1.65)

[Pathways]
- Glycosphingolipid biosynthesis - lacto and neolacto series (map00601)

[Classification]
- Lipids > SP  Sphingolipids > SP05 Neutral glycosphingolipids > SP0505 Galbeta1-4GlcNAcbeta1-3Galbeta1-4Glc- (Neolacto series)

[Cross-references]
- CCSD
- GlyTouCan: G65223RT
- LIPIDMAPS: LMSP0505AV00
- JCGGDB: JCGG-STR012441
- LipidBank: GSG1435
